EC 1.1.5.B1: quinoprotein inositol dehydrogenase (BRENDA)
Reaction: myo-inositol + pyrroloquinoline quinone = 2,4,6/3,5-pentahydroxycyclohexanone + pyrroloquinoline quinol
Class: Oxidoreductases > Acting on the CH-OH group of donors > With a quinone or similar compound as acceptor
Synonyms: membrane-bound quinoprotein inositol dehydrogenase, PQQ-dependent inositol dehydrogenase, QIDH

Protein:
- strain ATCC 621H, DSM 2343, gene GOX1857; Gluconobacter oxydans [Hoelscher 2007]

Substrates and products:
- substrate specificity, overview; Gluconobacter oxydans [Hoelscher 2007]
- allo-inositol + 2,6-dichlorophenol indophenol -> ? (i.e. 1,2,3,4/5,6-cyclohexanehexol); Gluconobacter oxydans [Hoelscher 2007]
- D-sorbitol + 2,6-dichlorophenol indophenol -> ?; Gluconobacter oxydans [Hoelscher 2007]
- muco-inositol + 2,6-dichlorophenol indophenol -> ? (i.e. 1,2,4,5/3,6-cyclohexanehexol); Gluconobacter oxydans [Hoelscher 2007]
- myo-inositol + 2,6-dichlorophenol indophenol -> ?; Gluconobacter oxydans [Hoelscher 2007]

Cofactors:
- pyrroloquinoline quinone (dependent on); Gluconobacter oxydans [Hoelscher 2007]

Activators (+):
- myo-inositol induces the enzyme maximally at 33 mM, but is slightly suppressing at higher concentrations, allo-inositol, muco-inositol, and D-sorbitol also induces the enzyme, D-mannitol suppresses enzyme induction by myo-inositol, overview; Gluconobacter oxydans [Hoelscher 2007]

Inhibitors (-):
- D-glucose suppresses the enzyme, D-mannitol suppresses enzyme induction by myo-inositol, overview; Gluconobacter oxydans [Hoelscher 2007]

Specific activity:
- 0.09 µmol/min/mg (D-sorbitol induced wild-type strain, crude extract); Gluconobacter oxydans [Hoelscher 2007]
- 0.6 µmol/min/mg (membrane fraction of induced wild-type cells); Gluconobacter oxydans [Hoelscher 2007]

Localisation:
- membrane (bound); Gluconobacter oxydans [Hoelscher 2007]

Variants:
- construction of a GOX1857 disruption mutant strain DW1, which is inactive with myo-inositol and unable to grow with myo-inositol as the sole energy source; Gluconobacter oxydans [Hoelscher 2007]

pH optimum:
- 8.7-8.8; Gluconobacter oxydans [Hoelscher 2007]

Temperature optimum:
- 25 °C (assay at); Gluconobacter oxydans [Hoelscher 2007]

Cloning:
- gene GOX1857, DNA and amino acid sequence determination and analysis, expression of wild-type and mutant enzymes in Escherichia coli; Gluconobacter oxydans [Hoelscher 2007]

Names used:
- membrane-bound quinoprotein inositol dehydrogenase; Gluconobacter oxydans [Hoelscher 2007]
- QIDH; Gluconobacter oxydans [Hoelscher 2007]

References:
[Hoelscher 2007] Hoelscher, T.; Weinert-Sepalage, D.; Goerisch, H. Identification of membrane-bound quinoprotein inositol dehydrogenase in Gluconobacter oxydans ATCC 621H (2007), Microbiology, 153, 499-506.